Resveratrol Mediated Modulation of Sirt-1/Runx2 Promotes Osteogenic Differentiation of Mesenchymal Stem Cells: Potential Role of Runx2 Deacetylation
Resveratrol Mediated Modulation of Sirt-1/Runx2 Promotes Osteogenic Differentiation of Mesenchymal Stem Cells: Potential Role of Runx2 Deacetylation . Mehdi Shakibaei, et al. PLoS One. 2012;7(4):e35712. PMC3335081, F9

. The cell signaling pathway for osteogenic/adipogenic differentiation in MSCs by resveratrol.

Text mining of the figure suggests these Homo sapiens genes: MSC, SIRT1, RUNX2
